# OM-174
KEGG compound C13907
Also called: Triacyl lipid A OM-174; Triacyl lipid A

## Properties
  Formula: C52H100N2O20P2
  Exact mass: 1134.6345
  Mol weight: 1135.2993

## Classification
  Lipids > SL  Saccharolipids > SL01 Acylaminosugars > SL0103 Triacylaminosugars

## Cross-references
  PubChem: 854152
  ChEBI: 34898
  3DMET: B04608
  NIKKAJI: J1.419.420G
